plectaniaxanthin (cpd22952) in ModelSEED biochemistry

formula C40H56O2, charge 0, mass 568.0; SMILES CC1=C(/C=C/C(C)=C/C=C/C(C)=C/C=C/C=C(C)/C=C/C=C(C)/C=C/C=C(C)/C=C/C(O)C(C)(C)O)C(C)(C)CCC1; InChIKey OMJAWWPQNWDDBQ-RCMIEKQSSA-N

MetaCyc CPD-11448

Formed in:
- H2O + 1'-Hydroxy-gamma-carotene <=> 4 H+ + plectaniaxanthin (rxn20998)
- O2 + 2 H+ + Myxocoxanthin + 2 Reduced-ferredoxins <=> H2O + plectaniaxanthin + 2 Oxidized-ferredoxins (rxn43799)
- O2 + Myxocoxanthin + Donor-H2 <=> H2O + Acceptor + plectaniaxanthin (rxn59801)
Consumed in:
- H2O + plectaniaxanthin <=> 2 H+ + Myxol (rxn20999)
- O2 + H+ + plectaniaxanthin + NADH-P-OR-NOP <=> H2O + Myxol + NAD-P-OR-NOP (rxn45765)
- O2 + 2 H+ + plectaniaxanthin + 2 Reduced-ferredoxins <=> H2O + Myxol + 2 Oxidized-ferredoxins (rxn60565)